Organism: Rhizobiales
Source: RegPrecise 3
Regulator type: Transcription factor
Regulation mode: repressor
Genomes: Rhizobium sp. NGR234 (15 genes); Xanthobacter autotrophicus Py2 (9 genes); Agrobacterium tumefaciens str. C58 (Cereon) (10 genes); Rhizobium leguminosarum bv. viciae 3841 (10 genes); Bradyrhizobium sp. BTAi1 (2 genes); Rhizobium etli CFN 42 (10 genes); Azorhizobium caulinodans ORS 571 (10 genes)
Most common sites: TAAAGTTATCGCTATCATCG, ATATGTTATCGATAACATAA, TTATGTTATCGATAACATAT, CGATGATAGCGATAACTTTA, TTATGTTATCGATAACATTC, ATTTGTTATCGATAACATCT

Regulated gene orthologs, most conserved first:
- idnR (Predicted transcriptional regulator of L-idonate utilization, LacI family): 7 of 7 genomes (NGR_b22380, Xaut_2434, Atu4685, pRL100388, BBta_0778, RHE_PC00141, AZC_2611)
- idnO (Gluconate 5-dehydrogenase (EC 1.1.1.69)): 7 of 7 genomes (NGR_b22270, Xaut_2437, Atu4086, pRL100391, BBta_0777, RHE_PC00144, AZC_2614)
- idnD (L-idonate 5-dehydrogenase (EC 1.1.1.264)): 6 of 7 genomes (NGR_b22250, Xaut_2436, Atu4087, pRL100389, RHE_PC00142, AZC_2613)
- gnd (6-phosphogluconate dehydrogenase EC=1.1.1.44): 6 of 7 genomes (NGR_b22290, Xaut_2433, Atu4085, pRL100393, RHE_PC00146, AZC_2610)
- COG1063 (Threonine dehydrogenase and related Zn-dependent dehydrogenases): 5 of 7 genomes (NGR_b22260, Atu4691, pRL100390, RHE_PC00143, AZC_2619)
- Atu4687 (putative ABC transporter, substrate-binding component): 4 of 7 genomes (NGR_b22370, Xaut_2438, Atu4687, AZC_2615)
- Atu4688 (putative ABC transporter, membrane spanning protein): 4 of 7 genomes (NGR_b22360, Xaut_2439, Atu4688, AZC_2616)
- Atu4689 (putative ABC transporter, membrane spanning protein): 4 of 7 genomes (NGR_b22350, Xaut_2440, Atu4689, AZC_2617)
- Atu4690 (putative ABC transporter, ATPase protein): 4 of 7 genomes (NGR_b22340, Xaut_2441, Atu4690, AZC_2618)
- SSF54909 (Dimeric alpha-beta barrel): 4 of 7 genomes (NGR_b22300, Xaut_2435, Atu4686, AZC_2612)
- idnK (Gluconokinase (EC 2.7.1.12)): 3 of 7 genomes (NGR_b22280, pRL100392, RHE_PC00145)
- gnl (Gluconolactonase (EC 3.1.1.17)): 2 of 7 genomes (pRL100387, RHE_PC00140)

Regulog: IdnR - Rhizobiales
Biological process: Idonate utilization
Effector: L-idonate
Regulator family: LacI
